Pathway figure: MAPK signaling pathway in the target list of hsa-miR-181a-5p based on miRTarBase 4.0.Notes: hsa-miR-181a-5p can regulate MAPK signaling pathways
Paper: Hsa-microRNA-181a is a regulator of a number of cancer genes and a biomarker for endometrial carcinoma in patients: a bioinformatic and clinical study and the therapeutic implication. Shuming He, et al. Drug Des Devel Ther. 2015;9:1103-1175. PMC4342183, F6
Automatic matches of the figure's words to Homo sapiens gene names (unchecked): STMN1, NGF, BDNF, EGF, EGFR, ELK1, SRF, FLNA, JUND, PAK2, PAK1, TNF, TRAF2, FAS, DAXX, MAX, TAB1, TAB2, MEF2C, CD14, NLK

Caption: MAPK signaling pathway in the target list of hsa-miR-181a-5p based on miRTarBase 4.0.Notes: hsa-miR-181a-5p can regulate MAPK signaling pathways. The MAPK/Erk signaling cascade is activated by a wide variety of receptors involved in growth and differentiation, including receptor tyrosine kinases, integrins, and ion channels. The specific components of the cascade vary greatly among different stimuli, but the architecture of the pathway usually includes a set of adaptors (Shc, GRB2, Crk, etc) linking the receptor to a guanine nucleotide exchange factor (SOS, C3G, etc) transducing the signal to small GTP-binding proteins (Ras, Rap1), which in turn activate the core unit of the cascade composed of a MAPKKK (Raf), a MAPKK (MEK1/2), and MAPK (Erk). An activated Erk dimer can regulate targets in the cytosol and also translocates to the nucleus, where it phosphorylates a variety of transcription factors regulating gene expression. p38 MAPKs (α, β, γ, and δ) are members of the MAPK family that are activated by a variety of environmental stresses and inflammatory cytokines. As with other MAPK cascades, the membrane-proximal component is a MAPKKK, typically a MEKK or a mixed lineage kinase (MLK). The MAPKKK phosphorylates and activates MKK3/6, the p38 MAPK kinases. MKK3/6 can also be activated directly by ASK1, which is stimulated by apoptotic stimuli. p38 MAPK is involved in regulation of HSP27, MAPKAPK-2 (MK2), MAPKAPK-3 (MK3), and several transcription factors, including ATF-2, Stat1, the Max/Myc complex, MEF-2, Elk-1, and indirectly, CREB via activation of MSK1.
